microRNA: hsa-miR-1233-3p
Species: Homo sapiens
Database: miRTarBase
Content: experimentally tested microRNA to target interactions; genes are those of the organism named

Weak evidence from HITS-CLIP, PMID 19536157 (11):
- CACNB1 (calcium voltage-gated channel auxiliary subunit beta 1)
- CHMP3 (charged multivesicular body protein 3)
- CHRNE (cholinergic receptor nicotinic epsilon subunit)
- CYB5R4 (cytochrome b5 reductase 4)
- KCNH1 (potassium voltage-gated channel subfamily H member 1)
- LINC03040 (long independently transcribed non-coding RNA 3040)
- LTBP2 (latent transforming growth factor beta binding protein 2)
- RNF103-CHMP3 (RNF103-CHMP3 readthrough)
- RXFP4 (relaxin family peptide/INSL5 receptor 4)
- SLC39A13 (solute carrier family 39 member 13)
- ZCCHC24 (zinc finger CCHC-type containing 24)

Weak evidence from HITS-CLIP, PMID 23313552 (6):
- B4GALT1 (beta-1,4-galactosyltransferase 1)
- FTO (FTO alpha-ketoglutarate dependent dioxygenase)
- MDM2 (MDM2 proto-oncogene)
- MSL2 (MSL complex subunit 2)
- SIRAL2 (SIR2 antiphage like 2)
- TEX261 (testis expressed 261)

Weak evidence from HITS-CLIP, PMID 23706177 (2):
- QPCTL (glutaminyl-peptide cyclotransferase like)
- RFC2 (replication factor C subunit 2)

Weak evidence from HITS-CLIP, PMID 23824327 (12):
- CASTOR2 (cytosolic arginine sensor for mTORC1 subunit 2)
- EFTUD2 (elongation factor Tu GTP binding domain containing 2)
- ELK1 (ETS transcription factor ELK1)
- GPR75 (G protein-coupled receptor 75)
- KCNJ11 (potassium inwardly rectifying channel subfamily J member 11)
- NDUFAF6 (NADH:ubiquinone oxidoreductase complex assembly factor 6)
- RGS6 (regulator of G protein signaling 6)
- RRM2 (ribonucleotide reductase regulatory subunit M2)
- SACK1C (scaffolding CK1 anchoring protein C)
- TEX9 (testis expressed 9)
- TOMM20 (translocase of outer mitochondrial membrane 20)
- TTYH3 (tweety family member 3)

Weak evidence from HITS-CLIP, PMID 27418678 (3):
ADGRF2P RAI1 TSPAN14

Weak evidence from PAR-CLIP, PMID 20371350 (10):
- DNAJC10 (DnaJ heat shock protein family (Hsp40) member C10)
- TRAF6 (TNF receptor associated factor 6)
- BIRC5 (baculoviral IAP repeat containing 5)
- LRIG2 (leucine rich repeats and immunoglobulin like domains 2)
- NDUFA7 (NADH:ubiquinone oxidoreductase subunit A7)
- CDCP1 (CUB domain containing protein 1)
- GCFC2 (GC-rich sequence DNA-binding factor 2)
- GOLPH3L (golgi phosphoprotein 3 like)
- NKAP (NFKB activating protein)
- DNAH10OS (dynein axonemal heavy chain 10 opposite strand)

Weak evidence from PAR-CLIP, PMID 21572407 (7):
- AHCYL2 (adenosylhomocysteinase like 2)
- CENPN (centromere protein N)
- H3-5 (H3.5 histone)
- ITGA3 (integrin subunit alpha 3)
- PHLPP2 (PH domain and leucine rich repeat protein phosphatase 2)
- RIMOC1 (RAB7A interacting MON1-CCZ1 complex subunit 1)
- ZNF460 (zinc finger protein 460)

Weak evidence from PAR-CLIP, PMID 22012620 (4):
CSRNP3, HMGA1, PLA2G4D, SPIN4

Weak evidence from PAR-CLIP, PMID 22100165 (8):
CUL3 KIF6 LYSET PPIP5K2 PSMG1 SEM1 SLC25A43 TFPI

Weak evidence from PAR-CLIP, PMID 23446348 (17):
- IRF4 (interferon regulatory factor 4)
- GDI1 (GDP dissociation inhibitor 1)
- FN3KRP (fructosamine 3 kinase related protein)
- TAL1 (TAL bHLH transcription factor 1, erythroid differentiation factor)
- NPFFR1 (neuropeptide FF receptor 1)
- MOB4 (MOB family member 4, phocein)
- TP53INP2 (tumor protein p53 inducible nuclear protein 2)
- EFCAB5 (EF-hand calcium binding domain 5)
- RPL35A (ribosomal protein L35a)
- STX17 (syntaxin 17)
- BLOC1S3 (biogenesis of lysosomal organelles complex 1 subunit 3)
- HSPE1-MOB4 (HSPE1-MOB4 readthrough)
- H3-3B (H3.3 histone B)
- PROM2 (prominin 2)
- MCM8 (minichromosome maintenance 8 homologous recombination repair factor)
- MECP2 (methyl-CpG binding protein 2)
- PYCARD (PYD and CARD domain containing)

Weak evidence from PAR-CLIP, PMID 23592263 (29):
- IKZF3 (IKAROS family zinc finger 3)
- HASPIN (histone H3 associated protein kinase)
- UBE2F (ubiquitin conjugating enzyme E2 F (putative))
- SGPP2 (sphingosine-1-phosphate phosphatase 2)
- SLC35H1 (solute carrier family 35 member H1)
- KRR1 (KRR1 small subunit processome component)
- ASB6 (ankyrin repeat and SOCS box containing 6)
- ZNF500 (zinc finger protein 500)
- EGF (epidermal growth factor)
- RNF144B (ring finger protein 144B)
- RGS9BP (regulator of G protein signaling 9 binding protein)
- MSANTD2 (Myb/SANT DNA binding domain containing 2)
- TCEA3 (transcription elongation factor A3)
- SFT2D2 (SFT2 domain containing 2)
- TAF1D (TATA-box binding protein associated factor, RNA polymerase I subunit D)
- HAVCR1 (hepatitis A virus cellular receptor 1)
- RFT1 (RFT1 glycolipid translocator homolog)
- SLC35E3 (solute carrier family 35 member E3)
- BLCAP (BLCAP apoptosis inducing factor)
- ZNF585B (zinc finger protein 585B)
- CCDC77 (coiled-coil domain containing 77)
- EPS15L1 (epidermal growth factor receptor pathway substrate 15 like 1)
- TIPIN (TIMELESS interacting protein)
- BCAS4 (breast carcinoma amplified sequence 4)
- CCNY (cyclin Y)
- PURB (purine rich element binding protein B)
- PITPNA (phosphatidylinositol transfer protein alpha)
- SERAC1 (serine active site containing 1)
- PDE11A (phosphodiesterase 11A)

Weak evidence from PAR-CLIP, PMID 26701625 (12):
PWWP3A, GDF15, DCUN1D3, PSAP, PYCR1, ATG2A, ORAI2, STK10, TERF2, PCDHB16, SCN4B, KLHL36

Weak evidence from PAR-CLIP, PMID 27292025 (11):
- LILRA5 (leukocyte immunoglobulin like receptor A5)
- NDUFB11 (NADH:ubiquinone oxidoreductase subunit B11)
- AP5S1 (adaptor related protein complex 5 subunit sigma 1)
- SPTBN5 (spectrin beta, non-erythrocytic 5)
- GPR37L1 (G protein-coupled receptor 37 like 1)
- E2F5 (E2F transcription factor 5)
- EXPH5 (exophilin 5)
- RAB42 (RAB42, member RAS oncogene family)
- LRRC32 (leucine rich repeat containing 32)
- INIP (INTS3 and NABP interacting protein)
- TMEM63C (transmembrane protein 63C)
